Relations of Homo sapiens MIR744 in Comparative Toxicogenomics Database, through Pathway Commons

MIR744 is affected by Lactic Acid [PMID 30423314]; Radon [PMID 23294299]; biphenyl-4-amine [PMID 24857880]; doxorubicin [PMID 26842497]; hydrogen peroxide [PMID 26339600]; paracetamol [PMID 28545106]; sodium arsenite [PMID 34032870].